A mathematical model

Component membrane
  values: V = -84.1638 millivolt, R = 8.314 joule per mole kelvin, T = 310 kelvin, F = 96.5 coulomb per millimole
  d(V)/dtime = i_Na + i_Ca_L_Ca + i_Ca_L_K + i_K + i_NaCa + i_K1 + i_Kp + i_p_Ca + i_Na_b + i_Ca_b + i_NaK + i_ns_Ca
Component fast_sodium_current
  values: g_Na = 1.96352 milliS per microF
  i_Na = g_Na * m^3 * h * j * (V - E_Na)
  E_Na = R * T / F * ln(Nao / Nai)
Component fast_sodium_current_m_gate
  values: m = 0.0328302
  alpha_m = 0.32 * (V + 47.13) / (1 - exp((-0.1) * (V + 47.13)))
  beta_m = 0.08 * exp((-V) / 11)
  d(m)/dtime = alpha_m * (1 - m) - beta_m * m
Component fast_sodium_current_h_gate
  values: h = 0.988354
  alpha_h = {0.135 * exp((80 - V) / (-6.8)) if V < -40; otherwise 0}
  beta_h = {3.56 * exp(0.079 * V) + 310000 * exp(0.35 * V) if V < -40; otherwise 1 / (0.13 * (1 + exp((V + 10.66) / (-11.1))))}
  d(h)/dtime = alpha_h * (1 - h) - beta_h * h
Component fast_sodium_current_j_gate
  values: j = 0.99254
  alpha_j = {((-127140) * exp(0.2444 * V) - 3.474e-05 * exp((-0.04391) * V)) * (V + 37.78) / (1 + exp(0.311 * (V + 79.23))) if V < -40; otherwise 0}
  beta_j = {0.1212 * exp((-0.01052) * V) / (1 + exp((-0.1378) * (V + 40.14))) if V < -40; otherwise 0.3 * exp((-2.535e-07) * V) / (1 + exp((-0.1) * (V + 32)))}
  d(j)/dtime = alpha_j * (1 - j) - beta_j * j
Component L_type_Ca_channel
  values: P_Ca = 0.00054 cm per second, P_K = 1e-07 cm per second, i_Ca_L_Ca_half = -0.458 microA per microF, O = 9.84546e-21, O_Ca = 0, a = 2, b = 2, g = 2 per millisecond, f = 0.3 per millisecond, g_ = 0 per millisecond, f_ = 0 per millisecond, omega = 0.01 per millisecond, C0 = 0.997208, C1 = 6.38897e-05, C2 = 1.535e-09, C3 = 1.63909e-14, C4 = 6.56337e-20, C_Ca0 = 0.00272826, C_Ca1 = 6.99215e-07, C_Ca2 = 6.71989e-11, C_Ca3 = 2.87031e-15, C_Ca4 = 4.59752e-19
  i_Ca_L_Ca = P_Ca * y * (O + O_Ca) * 4 * 2 * V * F / (R * T) * (0.001 * exp(2 * V * F / (R * T)) - 0.341 * Cao) / (exp(2 * V * F / (R * T)) - 1)
  i_Ca_L_K = p_k * y * (O + O_Ca) * (Ki * exp(2 * V * F / (R * T)) - Ko) / (exp(2 * V * F / (R * T)) - 1)
  p_k = P_K / (1 + i_Ca_L_Ca_max / i_Ca_L_Ca_half)
  i_Ca_L_Ca_max = P_Ca * 4 * 2 * V * F / (R * T) * (0.001 * exp(2 * V * F / (R * T)) - 0.341 * Cao) / (exp(2 * V * F / (R * T)) - 1)
  alpha = 0.4 * exp((V + 12) / 10)
  beta = 0.05 * exp((V + 12) / 13)
  alpha_a = alpha * a
  beta_b = beta / b
  gamma = 0.1875 * Ca_SS
  d(C0)/dtime = beta * C1 + omega * C_Ca0 - (4 * alpha + gamma) * C0
  d(C1)/dtime = 4 * alpha * C0 + 2 * beta * C2 + omega / b * C_Ca1 - (beta + 3 * alpha + gamma * a) * C1
  d(C2)/dtime = 3 * alpha * C1 + 3 * beta * C3 + omega / b^2 * C_Ca2 - (beta * 2 + 2 * alpha + gamma * a^2) * C2
  d(C3)/dtime = 2 * alpha * C2 + 4 * beta * C4 + omega / b^3 * C_Ca3 - (beta * 3 + alpha + gamma * a^3) * C3
  d(C4)/dtime = alpha * C3 + g * O + omega / b^4 * C_Ca4 - (beta * 4 + f + gamma * a^4) * C4
  d(O)/dtime = f * C4 - g * O
  d(C_Ca0)/dtime = beta_b * C_Ca1 + gamma * C_Ca0 - (4 * alpha_a + omega) * C_Ca0
  d(C_Ca1)/dtime = 4 * alpha_a * C_Ca0 + 2 * beta_b * C_Ca2 + gamma * a * C1 - (beta_b + 3 * alpha_a + omega / b) * C_Ca1
  d(C_Ca2)/dtime = 3 * alpha_a * C_Ca1 + 3 * beta_b * C_Ca3 + gamma * a^2 * C2 - (beta_b * 2 + 2 * alpha_a + omega / b^2) * C_Ca2
  d(C_Ca3)/dtime = 2 * alpha_a * C_Ca2 + 4 * beta_b * C_Ca4 + gamma * a^3 * C3 - (beta_b * 3 + alpha_a + omega / b^3) * C_Ca3
  d(C_Ca4)/dtime = alpha_a * C_Ca3 + g_ * O_Ca + gamma * a^4 * C4 - (beta_b * 4 + f_ + omega / b^4) * C_Ca4
  d(O_Ca)/dtime = f_ * C_Ca4 - g_ * O_Ca
Component L_type_Ca_channel_y_gate
  values: y = 0.998983
  d(y)/dtime = (y_infinity - y) / tau_y
  y_infinity = 1 / (1 + exp((V + 55) / 7.5)) + 0.1 / (1 + exp((-V + 21) / 6))
  tau_y = 20 + 600 / (1 + exp((V + 30) / 9.5))
Component time_dependent_potassium_current
  values: P_NaK = 0.01833
  g_K = 0.1128 * sqrt(Ko / 5.4)
  E_K = R * T / F * ln((Ko + P_NaK * Nao) / (Ki + P_NaK * Nai))
  i_K = g_K * Xi * X^2 * (V - E_K)
Component time_dependent_potassium_current_X_gate
  values: X = 0.000928836
  alpha_X = 7.19e-05 * (V + 30) / (1 - exp((-0.148) * (V + 30)))
  beta_X = 0.000131 * (V + 30) / (-1 + exp(0.0687 * (V + 30)))
  d(X)/dtime = alpha_X * (1 - X) - beta_X * X
Component time_dependent_potassium_current_Xi_gate
  Xi = 1 / (1 + exp((V - 56.26) / 32.1))
Component time_independent_potassium_current
  g_K1 = 0.75 * sqrt(Ko / 5.4)
  E_K1 = R * T / F * ln(Ko / Ki)
  i_K1 = g_K1 * K1_infinity * (V - E_K1)
Component time_independent_potassium_current_K1_gate
  alpha_K1 = 1.02 / (1 + exp(0.2385 * (V - E_K1 - 59.215)))
  beta_K1 = (0.49124 * exp(0.08032 * (V + 5.476 - E_K1)) + exp(0.06175 * (V - (E_K1 + 594.31)))) / (1 + exp((-0.5143) * (V - (E_K1 + 4.753))))
  K1_infinity = alpha_K1 / (alpha_K1 + beta_K1)
Component plateau_potassium_current
  values: g_Kp = 0.00828 milliS per microF
  E_Kp = E_K1
  Kp = 1 / (1 + exp((7.488 - V) / 5.98))
  i_Kp = g_Kp * Kp * (V - E_Kp)
Component Na_Ca_exchanger
  values: K_NaCa = 767 microA per microF, K_mNa = 87.5 millimolar, K_mCa = 1.38 millimolar, K_sat = 0.1, gamma = 0.35
  i_NaCa = K_NaCa * 1 / (K_mNa^3 + Nao^3) * 1 / (K_mCa + Cao) * 1 / (1 + K_sat * exp((gamma - 1) * V * F / (R * T))) * (exp(gamma * V * F / (R * T)) * Nai^3 * Cao - exp((gamma - 1) * V * F / (R * T)) * Nao^3 * Cai)
Component sarcolemmal_calcium_pump
  values: K_mpCa = 0.5 micromolar, I_pCa = 1.15 microA per microF
  i_p_Ca = I_pCa * Cai / (K_mpCa + Cai)
Component sodium_background_current
  values: g_Nab = 0.00141 milliS per microF
  E_NaN = E_Na
  i_Na_b = g_Nab * (V - E_NaN)
Component calcium_background_current
  values: g_Cab = 0.006032 milliS per microF
  E_CaN = R * T / (2 * F) * ln(Cao / Cai)
  i_Ca_b = g_Cab * (V - E_CaN)
Component sodium_potassium_pump
  values: I_NaK = 1.3 microA per microF, K_mNai = 10 millimolar, K_mKo = 1.5 millimolar
  f_NaK = 1 / (1 + 0.1245 * exp((-0.1) * V * F / (R * T)) + 0.0365 * sigma * exp((-V) * F / (R * T)))
  sigma = 1 / 7 * (exp(Nao / 67.3) - 1)
  i_NaK = I_NaK * f_NaK * 1 / (1 + (K_mNai / Nai)^1.5) * Ko / (Ko + K_mKo)
Component non_specific_calcium_activated_current
  values: K_m_ns_Ca = 1.2 micromolar, P_ns_Ca = 1.75e-07 cm per second
  i_ns_Na = I_ns_Na * 1 / (1 + (K_m_ns_Ca / Cai)^3)
  i_ns_K = I_ns_K * 1 / (1 + (K_m_ns_Ca / Cai)^3)
  i_ns_Ca = i_ns_Na + i_ns_K
  I_ns_Na = P_ns_Ca * 1^2 * V * F^2 / (R * T) * (0.75 * Nai * exp(V * F / (R * T)) - 0.75 * Nao) / (exp(V * F / (R * T)) - 1)
  I_ns_K = P_ns_Ca * 1^2 * V * F^2 / (R * T) * (0.75 * Ki * exp(V * F / (R * T)) - 0.75 * Ko) / (exp(V * F / (R * T)) - 1)
Component calcium_subsystem
  values: Cai = 9.94893e-05 nanomolar, Ca_SS = 0.000136058 millimolar, A_cap = 0.0001534 cm2, V_myo = 2.584e-05 micro litre, P_O1 = 0.00119168, P_O2 = 6.30613e-09, P_C1 = 0.762527, P_C2 = 0.236283, v1 = 1.8 per second, v2 = 5.8e-05 per second, v3 = 1.8 micromolar per second, n = 4, m = 3, k_a_plus = 0.01215 per micromolar4 per millisecond, k_a_minus = 0.1425 per millisecond, k_b_plus = 0.00405 per micromolar3 per millisecond, k_b_minus = 1.93 per millisecond, k_c_plus = 0.018 per millisecond, k_c_minus = 0.0008 per millisecond, k_htrpn_plus = 2e+07 per micromolar per second, k_htrpn_minus = 0.066 per second, k_ltrpn_plus = 4e+07 per micromolar per second, k_ltrpn_minus = 40 per micromolar per second, tau_tr = 34.48 millisecond, Ca_JSR = 1.17504 millimolar, Ca_NSR = 1.24389 millimolar, V_JSR = 1.2e-07 micro litre, V_NSR = 2.098e-06 micro litre, V_SS = 1.485e-09 micro litre, K_mup = 0.5 micromolar, K_mCMDN = 2.38 micromolar, K_mCSQN = 0.8 millimolar, tau_xfer = 3.125 millisecond, HTRPN_tot = 140 micromolar, LTRPN_tot = 70 micromolar, HTRPNCa = 0.971295 millimolar, LTRPNCa = 907.139 millimolar, CSQN_tot = 15 millimolar, CMDN_tot = 50 micromolar
  J_rel = v1 * RyR_open * (Ca_JSR - Ca_SS)
  RyR_open = P_O1 + P_O2
  d(P_C1)/dtime = (-k_a_plus) * Ca_SS^n * P_C1 + k_a_minus * P_O1
  d(P_O1)/dtime = k_a_plus * Ca_SS^n * P_C1 - (k_a_minus * P_O1 + k_b_plus * Ca_SS^m * P_O1 + k_c_plus * P_O1) + k_b_minus * P_O2 + k_c_minus * P_C2
  d(P_O2)/dtime = k_b_plus * Ca_SS^m * P_O1 - k_b_minus * P_O2
  d(P_C2)/dtime = k_c_plus * P_O1 - k_c_minus * P_C2
  J_leak = v2 * (Ca_NSR - Cai)
  J_up = v3 * Cai^2 / (K_mup^2 + Cai^2)
  J_tr = (Ca_NSR - Ca_JSR) / tau_tr
  J_xfer = (Ca_SS - Cai) / tau_xfer
  J_trpn = k_htrpn_plus * Cai * (HTRPN_tot - HTRPNCa - k_htrpn_minus * HTRPNCa) + k_ltrpn_plus * Cai * (LTRPN_tot - LTRPNCa - k_ltrpn_minus * LTRPNCa)
  d(HTRPNCa)/dtime = k_htrpn_plus * Cai * (HTRPN_tot - HTRPNCa) - k_htrpn_minus * HTRPNCa
  d(LTRPNCa)/dtime = k_ltrpn_plus * Cai * (LTRPN_tot - LTRPNCa) - k_ltrpn_minus * LTRPNCa
  Bi = 1 / (1 + CMDN_tot * K_mCMDN / (K_mCMDN + Cai^2))
  B_SS = 1 / (1 + CMDN_tot * K_mCMDN / (K_mCMDN + Ca_SS^2))
  B_JSR = 1 / (1 + CSQN_tot * K_mCSQN / (K_mCSQN + Ca_JSR^2))
  d(Cai)/dtime = Bi * (J_leak + J_xfer - (J_up + J_trpn + (i_Ca_b - 2 * i_NaCa + i_p_Ca) * A_cap / (2 * V_myo * F)))
  d(Ca_SS)/dtime = B_SS * (J_rel * V_JSR / V_SS - J_xfer * V_myo / V_SS - i_Ca_L_Ca * A_cap / (2 * V_SS * F))
  d(Ca_JSR)/dtime = B_JSR * (J_tr - J_rel)
  d(Ca_NSR)/dtime = (J_up - J_leak) * V_myo / V_NSR - J_tr * V_JSR / V_NSR
Component ionic_concentrations
  values: Nai = 10.2042 millimolar, Nao = 140 millimolar, Ki = 143.727 millimolar, Ko = 5.4 millimolar, Cao = 1.8 millimolar
  d(Nai)/dtime = (-(i_Na + i_Na_b + i_ns_Na + i_NaCa * 3 + i_NaK * 3)) * A_cap / (V_myo * F)
  d(Ki)/dtime = (-(i_Ca_L_K + i_K + i_K1 + i_Kp + i_ns_K + -i_NaK * 2)) * A_cap / (V_myo * F)
  d(Ko)/dtime = (i_Ca_L_K + i_K + i_K1 + i_Kp + i_ns_K + -i_NaK * 2) * A_cap / (V_myo * F)

This is Jafri-Rice-Winslow Ventricular Model 1998 (CellML model).

Publication: PMID 9512016

This is the original unchecked version of the model imported from the previous CellML model repository, 24-Jan-2006.
In 1998, M. Saleet Jafri, J. Jeremy Rice and Raimond L. Winslow published a model describing the ventricular action potential. By adding a more sophisticated model of calcium handling, this model builds upon the Di Francesco-Noble and the Luo-Rudy models (see the Luo-Rudy I and the Luo-Rudy II models with their accurate descriptions of membrane currents (see below). Prior to this paper, membrane currents and calcium subsystems had only been considered separately.
The complete original paper reference is cited below:
Cardiac Calcium Dynamics: The Roles of Ryanodine Receptor Adaptation and Sarcoplasmic Reticulum Load, M. Saleet Jafri, J. Jeremy Rice and Raimond L. Winslow, 1998, Biophysical Journal , 74, 1149-1168. (Full text and PDF versions of the article are available for Journal Members on the Biophysical Journal website.) PubMed ID: 9512016
ABSTRACT
We construct a detailed mathematical model for Ca2+ regulation in the ventricular myocyte that includes novel descriptions of subcellular mechanisms based on recent experimental findings: 1) the Keizer-Levine model for the ryanodine receptor (RyR), which displays adaptation at elevated Ca2+; 2) a model for the L-type Ca2+ channel that inactivates by mode switching; and 3) a restricted subspace into which the RyRs and L-type Ca2+ channels empty and interact via Ca2+. We add membrane currents from the Luo-Rudy Phase II ventricular cell model to our description of Ca2+ handling to formulate a new model for ventricular action potentials and Ca2+ regulation. The model can simulate Ca2+ transients during an action potential similar to those seen experimentally. The subspace [Ca2+] rises more rapidly and reaches a higher level (10-30 µM) than the bulk myoplasmic Ca2+ (peak [Ca2+]i approx 1 µM). Termination of sarcoplasmic reticulum (SR) Ca2+ release is predominately due to emptying of the SR, but is influenced by RyR adaptation. Because force generation is roughly proportional to peak myoplasmic Ca2+, we use [Ca2+]i in the model to explore the effects of pacing rate on force generation. The model reproduces transitions seen in force generation due to changes in pacing that cannot be simulated by previous models. Simulation of such complex phenomena requires an interplay of both RyR adaptation and the degree of SR Ca2+ loading. This model, therefore, shows improved behavior over existing models that lack detailed descriptions of subcellular Ca2+ regulatory mechanisms.
The raw CellML description of the Jafri-Rice-Winslow model can be downloaded in various formats as described in . For an example of a more complete documentation for an electrophysiological model, see The Hodgkin-Huxley Squid Axon Model, 1952.
The membrane physically contains the currents, exchangers and pumps, as indicated by the blue arrows in . The currents act independently and are not connected to each other. Several of the channels encapsulate and contain further components which represent activation and inactivation gates. The addition of an encapsulation relationship informs modellers and processing software that the gates are important parts of the current model. It also prevents any other components that aren't also encapsulated by the parent component from connecting to its gates, effectively hiding them from the rest of the model.
The breakdown of the model into components and the definition of encapsulation and containment relationships between them is somewhat arbitrary. When considering how a model should be broken into components, modellers are encouraged to consider which parts of a model might be re-used and how the physiological elements of the system being modelled are naturally bounded. Containment relationships should be used to provide simple rendering information for processing software (ideally, this will correspond to the layout of the physical system), and encapsulation should be used to group sets of components into sub-models.